yfhI
Bacillus subtilis 168, DBTBS 4.1

Genes
Genes Synonyms Direction Genome position Function COG ID
yfhI
+ 926886..928079 COG2814G

Operon evidence: Northern blotting
Reference: BSORF, Genbank D85082

Promoters

No Data

Terminator

Terminator sequence Absolute position Position from stop codon Free energy [kcal/mol] Downstream of
AAAAACAGCTGCAGTGTATGCAGCTGTTCTTCTTTACCGTT
     >>>>>>>>     <<<<<<<<
928084..928104
5..25
-15.8
yfhI
